MNXR170202: (2E,6E)-farnesyl-diphosphate diphosphate-lyase (cyclizing, 10-epi-cubebol-forming)

Reaction: diphosphate + 10-epi-cubebol = (2E,6E)-farnesyl diphosphate + H2O
Mass and charge balanced.
Compounds:
- diphosphate (MNXM11; chebi:33019), HO7P2, charge -3, SMILES [H]OP(=O)([O-])OP(=O)([O-])[O-]
- 10-epi-cubebol (MNXM745401; chebi:138045), C15H26O, charge 0, SMILES CC(C)[C@@H]1CC[C@H](C)[C@@]23CC[C@](C)(O)[C@@H]2[C@@H]13
- (2E,6E)-farnesyl diphosphate (MNXM1363833; chebi:175763), C15H25O7P2, charge -3, SMILES CC(C)=CCC/C(C)=C/CC/C(C)=C/COP(=O)([O-])OP(=O)([O-])[O-]
- H2O (WATER; mnx:WATER), H2O, charge 0, SMILES [H]O[H]
EC numbers: 4.2.3.175 (10-epi-cubebol synthase)

The same reaction in each source database:
- KEGG R11840 ((2E,6E)-farnesyl-diphosphate diphosphate-lyase (cyclizing, 10-epi-cubebol-forming)): trans,trans-Farnesyl diphosphate + H2O <=> 10-epi-Cubebol + Diphosphate
- MetaCyc RXN-18854: (2E,6E)-farnesyl diphosphate + H2O => 10-epi-cubebol + diphosphate
- Rhea 54064: (2E,6E)-farnesyl diphosphate + H2O = 10-epi-cubebol + diphosphate
- ModelSEED rxn41903: H2O + Farnesyldiphosphate = PPi + H+ + 10-epi-cubebol
